EC 2.7.4.10: nucleoside-triphosphate--adenylate kinase

Class: Transferases (EC 2.-.-.-) > Transferring phosphorus-containing groups (EC 2.7.-.-) > Phosphotransferases with a phosphate group as acceptor (EC 2.7.4.-)
Reaction catalysed:
- a ribonucleoside 5'-triphosphate + AMP = a ribonucleoside 5'-diphosphate + ADP
Rhea reactions: a ribonucleoside 5'-triphosphate + AMP = a ribonucleoside 5'-diphosphate + ADP (RHEA:13749)
Comments:
- Many nucleoside triphosphates can act as donors.

Swiss-Prot proteins (9 in 9 organisms):
- Bos taurus (Bovine): AK3 (P08760)
- Drosophila melanogaster (Fruit fly): Ak3 (Q9VGU6)
- Homo sapiens (Human): AK3 (Q9UIJ7)
- Mus musculus (Mouse): Ak3 (Q9WTP7)
- Plasmodium falciparum (isolate 3D7): GAK (Q8I1T1)
- Pongo abelii (Sumatran orangutan) (Pongo pygmaeus abelii): AK3 (Q5RDZ0)
- Rattus norvegicus (Rat): Ak3 (P29411)
- Saccharomyces cerevisiae (Baker's yeast): ADK2 (E9P974)
- Saccharomyces cerevisiae (strain ATCC 204508 / S288c) (Baker's yeast): ADK2 (P26364)
